FGF18 (Homo sapiens): relations recorded in Comparative Toxicogenomics Database
Pathway Commons computed the links between genes from records about chemicals. Many just mean that two genes share a chemical or a treatment in the cited papers.

FGF18 has its expression controlled by NOG [PMID 27188386].
FGF18 is affected by (+)-taxifolin [PMID 17541156]; (-)-epigallocatechin 3-gallate [PMID 22079256]; 17beta-estradiol [PMID 17404688, 25321415, 31614463]; 2,3,7,8-tetrachlorodibenzodioxine [PMID 30203000, 36370075]; 3-Nitrobenzanthrone [PMID 34036453]; Aflatoxin B2 alpha [PMID 30157460]; Licochalcone B [PMID 33647349]; N(alpha)-methyl-L-tryptophan [PMID 31054353]; Nor-9-carboxy-delta9-THC [PMID 30521419]; S-(1,2-dichlorovinyl)-L-cysteine [PMID 35811015]; aflatoxin B1 [PMID 27153756, 30157460]; all-trans-retinoic acid [PMID 20488242, 21934132]; aristolochic acid A [PMID 33212167]; benzo[a]pyrene [PMID 27901495, 30157460]; bisphenol A [PMID 20170705]; butanal [PMID 26079696]; cadmium atom [PMID 35301059]; carbamazepine [PMID 25979313]; cisplatin [PMID 27392435]; copper(II) sulfate [PMID 19549813]; cyclosporin A [PMID 22147139, 27989131]; dorsomorphin [PMID 27188386]; doxorubicin [PMID 29803840]; entinostat [PMID 26272509, 27188386]; lipopolysaccharide [PMID 35811015].
FGF18 is affected by methylmercury chloride [PMID 28001369]; mono(2-ethylhexyl) phthalate [PMID 36695872]; ochratoxin A [PMID 22124623]; panobinostat [PMID 27188386]; pentanal [PMID 26079696]; phenylmercury acetate [PMID 26272509, 27188386]; potassium chromate [PMID 22079256]; progesterone [PMID 17404688, 18037150]; quercetin [PMID 21632981]; silicon dioxide [PMID 23806026]; trichostatin A [PMID 24935251]; urethane [PMID 28818685]; valproic acid [PMID 24383497, 24935251, 25979313]; vorinostat [PMID 18769122, 27188386]; zoledronic acid [PMID 24714768].